EC 1.3.1.33: protochlorophyllide reductase

Other names: light-dependent protochlorophyllide reductase; NADPH-protochlorophyllide oxidoreductase; protochlorophyllide oxidoreductase
Class: Oxidoreductases (EC 1.-.-.-) > Acting on the CH-CH group of donors (EC 1.3.-.-) > With NAD(+) or NADP(+) as acceptor (EC 1.3.1.-)
Reaction catalysed:
- chlorophyllide a + NADP(+) = protochlorophyllide a + NADPH + H(+)
Rhea reactions: chlorophyllide a + NADP(+) = protochlorophyllide a + NADPH + H(+) (RHEA:11132)
Comments:
- Catalyzes a light-dependent trans-reduction of the D-ring of protochlorophyllide; the product has the (7S,8S)-configuration.
Pathways recorded on its proteins:
- Porphyrin-containing compound metabolism; chlorophyll biosynthesis (16)

Swiss-Prot proteins (16 in 12 organisms):
- Arabidopsis thaliana (Mouse-ear cress): PORA (Q42536), PORB (P21218), PORC (O48741)
- Avena sativa (Oat): P15904
- Chlamydomonas reinhardtii (Chlamydomonas smithii): PORA (Q39617)
- Cucumis sativus (Cucumber): PORA (Q41249)
- Daucus carota (Wild carrot): POR1 (Q9SDT1)
- Hordeum vulgare (Barley): PORA (P13653), PORB (Q42850)
- Leptolyngbya boryana (Plectonema boryanum): por (O66148)
- Marchantia paleacea (Liverwort): PORA (O80333)
- Oryza sativa subsp. japonica (Rice): PORA (Q7XKF3), PORB (Q8W3D9)
- Pisum sativum (Garden pea) (Lathyrus oleraceus): 3PCR (Q01289)
- Synechocystis sp. (strain ATCC 27184 / PCC 6803 / Kazusa): por (Q59987)
- Triticum aestivum (Wheat): PORA (Q41578)
